EXOC5 (Homo sapiens): relations recorded in Comparative Toxicogenomics Database
Gene-to-gene relations here were derived automatically, often by joining two papers through a shared chemical. They need not mean that one gene acts on the other.

EXOC5 has its expression controlled by NOG [PMID 27188386].
EXOC5 has its state changed by ABCC1 [PMID 12018890, 23052202, 26598702]; AQP9 [PMID 15336539, 16968895, 19100828, 23563754, 25953102, 26598702]; CSF3 [PMID 22940758, 26598702]; SLC2A1 [PMID 17064664, 26598702].
EXOC5 is affected by 1-nitropyrene [PMID 19041380]; 3,3',5,5'-tetrabromobisphenol A [PMID 31675489]; Arsenic Trioxide [PMID 26598702]; Bisphenol B [PMID 34186270]; CGP 52608 [PMID 28238834]; FR900359 [PMID 37730182]; Resveratrol [PMID 23557933]; aflatoxin M1 [PMID 30928695]; aristolochic acid A [PMID 33212167]; atrazine [PMID 22378314]; benzo[a]pyrene diol epoxide I [PMID 19150397, 20018196]; bisphenol A [PMID 31601247]; bisphenol F [PMID 34186270]; cadmium atom [PMID 35301059, 37325564]; cadmium sulfate [PMID 18654764]; cisplatin [PMID 27392435]; cobalt dichloride [PMID 18654764]; dicrotophos [PMID 28302478]; dorsomorphin [PMID 27188386]; doxorubicin [PMID 29803840]; endosulfan [PMID 26615145]; heptachlor [PMID 34516295]; ivermectin [PMID 32959892]; lead(II) chloride [PMID 18654764]; methyl methanesulfonate [PMID 23649840].
EXOC5 is affected by methylmercury chloride [PMID 28001369]; ozone [PMID 28652203]; paracetamol [PMID 21420995]; polychlorobiphenyl [PMID 21334430]; quercetin [PMID 21632981]; trichostatin A [PMID 24935251, 26272509, 27188386]; valproic acid [PMID 23179753, 26272509, 27188386, 29154799]; zoledronic acid [PMID 20977926].
EXOC5 is in a complex with RORA.